IgG Fc receptors in antibody-dependent enhancement
The role of IgG Fc receptors in antibody-dependent enhancement. Stylianos Bournazos, et al. Nat Rev Immunol. 2020 Aug 11 :1-11. PMC7418887, F2

Multimeric IgG immune complexes engage multiple Fcγ receptors (FcγRs) through low-affinity, high-avidity interactions (step 1). Receptor crosslinking upon IgG immune complex binding triggers phosphorylation (P) of their immunoreceptor tyrosine activating motifs (ITAMs), which in turn leads to the activation of kinases of the SYK and SRC family (step 2), as well as activation of the protein kinase C (PKC) pathway, resulting in a rapid increase in intracellular Ca2+ levels following activation of Ca2+ channels (step 3). Kinase activation also leads to actin remodelling (step 4), which is critical for receptor internalization and phagocytosis of the IgG immune complex. At later stages, cellular activation is associated with activation of specific transcription factors such as p38 and Jun amino-terminal kinases (JNK) (step 5) that drive the expression and release of pro-inflammatory cytokines and chemokines (for example, tumour necrosis factor (TNF), IL-1β and IL-8) (step 6) that shape immune responses and alter the effector function, migration and survival of leukocytes.

Possible Mus musculus genes, matched automatically to the figure's text: Syk, pc, pk, Src
